Relations of Homo sapiens profenofos in Comparative Toxicogenomics Database, through Pathway Commons

profenofos is used to produce 4-bromo-2-chlorophenol.